Aldob (MGI:MGI:87995)
GO-CAM causal activity model. Organism: Mus musculus.

Annotated activities:
- Aldob has fructose-1-phosphate aldolase activity [GO_REF:0000008]
- Aldob has fructose-1-phosphate aldolase activity; occurs in liver [PMID 25637246]
- Aldob has fructose-bisphosphate aldolase activity; occurs in liver [PMID 604178]
- Aldob acts causally upstream of or within glycolytic process (occurs in liver) [PMID 25637246]
- Aldob acts causally upstream of or within fructose catabolic process (occurs in liver) [PMID 25637246]